MNXR205911: reaction in the MetaNetX namespace

Reaction: 1-Eicosapentenoylglycerophosphocholine (Delta 5, 8, 11, 14, 17), Sn1-Lpc (20:5) + cholesterol ester = Phosphatidylcholine + cholesterol
Not balanced or not checked.
Compounds:
- 1-Eicosapentenoylglycerophosphocholine (Delta 5, 8, 11, 14, 17), Sn1-Lpc (20:5) (MNXM1560709; vmhM:pcholn205_hs), C28H49NO7P, charge 1, SMILES CCC=CCC=CCC=CCC=CCC=CCCCC(=O)OCC(O)COP(=O)(O)OCC[N+](C)(C)C
- cholesterol ester (MNXM1564118; vmhM:xolest2_hs), C28H45O2*, charge 0, SMILES [*]C(=O)O[C@H]1CC[C@@]2(C)C(=CC[C@H]3[C@@H]4CC[C@H]([C@H](C)CCCC(C)C)[C@@]4(C)CC[C@@H]32)C1
- Phosphatidylcholine (MNXM1564056; vmhM:pchol_hs), C10H18NO8P*2, charge 0, SMILES [*]C(=O)OCC(COP(=O)([O-])OCC[N+](C)(C)C)OC([*])=O
- cholesterol (MNXM726122; chebi:16113), C27H46O, charge 0, SMILES CC(C)CCC[C@@H](C)[C@H]1CC[C@H]2[C@@H]3CC=C4C[C@@H](O)CC[C@]4(C)[C@H]3CC[C@]12C

The same reaction in each source database:
- VMH LCAT35e: cholesterol + Phosphatidylcholine => cholesterol ester + 1-Eicosapentenoylglycerophosphocholine (Delta 5, 8, 11, 14, 17), Sn1-Lpc (20:5)
